p-his-tRNAS (cpd28526) in ModelSEED biochemistry

formula C5H7O10P2R2, charge -3; SMILES *OP(=O)([O-])O[C@H]1[C@@H](O)[C@H](*)O[C@@H]1COP(=O)([O-])[O-]

Synonyms: 5'-phospho-ribonucleotide-[tRNAHis]; 5-Phospho-RNA; Pre-tRNA-3-prime-half-molecules-5P; a 3' half-tRNA molecule with a phosphate on its 5' end; a 5'-phospho-ribonucleoside-[RNA]; a tRNAHis with a 5' phosphate group; an RNA with a 5'-monophosphate; p-tRNAHis

MetaCyc 5-Phospho-RNA, Pre-tRNA-3-prime-half-molecules-5P, p-his-tRNAS

Formed in:
- ATP + Pre-tRNA-3-prime-half-molecules <=> ADP + H+ + p-his-tRNAS (rxn42393)
Consumed in:
- ATP + GTP + H+ + p-his-tRNAS <=> PPi + AMP + pppGp-his-tRNAs (rxn22954, EC 2.7.7.79)
- ATP + 2 H+ + p-his-tRNAS <=> PPi + App-his-tRNAs (rxn22955, EC 2.7.7.79)
- ATP + p-his-tRNAS + 3Prime-OH-Terminated-RNAs <=> PPi + AMP + RNA-Holder (rxn41932, EC 6.5.1.3)
- 3 H+ + p-his-tRNAS + RNA-Ligase-L-lysine-adenylate <=> App-his-tRNAs + BCCP-monomers (rxn44309)
- ATP + p-his-tRNAS + Pre-tRNA-5-prime-half-molecules-2P <=> PPi + AMP + 2-phospho-ligated-tRNA (rxn47622)
- H2O + ATP + GTP + p-his-tRNAS <=> 2 PPi + AMP + H+ + 5'-phospho-guanosine-ribonucleotide-[tRNAHis] (rxn58285)